Organism: Arabidopsis thaliana
Source: ATRM (Arabidopsis Transcriptional Regulatory Map)

Activated targets (19):
- AT1G12370, phosphate starvation response 1: PMID 20487384
- CAB2 (AT1G29920), chlorophyll A/B-binding protein 2: PMID 15525647
- CAB1 (AT1G29930), chlorophyll A/B binding protein 1: PMID 18621945
- NIA2 (AT1G37130), nitrate reductase 2: PMID 19540016, 19933203
- HEMA1 (AT1G58290), Glutamyl-tRNA reductase family protein: PMID 12445126
- RBCS1A (AT1G67090), ribulose bisphosphate carboxylase small chain 1A: PMID 15525647, 15078335, 17337630
- LZF1 (AT1G78600), light-regulated zinc finger protein 1: PMID 18182030
- ABI5 (AT2G36270), Basic-leucine zipper (bZIP) transcription factor family protein: PMID 18332440
- ELF4 (AT2G40080), EARLY FLOWERING-like protein (DUF1313): PMID 17337630, 21499259
- MYB12 (AT2G47460), myb domain protein 12: PMID 17337630
- ELIP1 (AT3G22840), Chlorophyll A-B binding family protein: PMID 17478635, 11706180, 16829586
- IAA7 (AT3G23050), indole-3-acetic acid 7: PMID 15078335, 17419844
- IAA14 (AT4G14550), indole-3-acetic acid inducible 14: PMID 15078335
- UGT84A1 (AT4G15480), UDP-Glycosyltransferase superfamily protein: PMID 17478635
- LDOX (AT4G22880), leucoanthocyanidin dioxygenase: PMID 17319847
- ATHB8 (AT4G32880), homeobox-leucine zipper protein ATHB-8: PMID 11402194
- TT4 (AT5G13930), Chalcone and stilbene synthase family protein: PMID 10662857, 15078335, 17965270, 10225946, 16829591, 17337630, 14510078
- DFR (AT5G42800), dihydroflavonol 4-reductase: PMID 17319847
- psbD (ATCG00270), photosystem II protein D2: PMID 11752385

Repressed targets (3):
- NRT1.1 (AT1G12110), nitrate transporter 1.1: PMID 19540016
- FHY1 (AT2G37678), far-red elongated hypocotyl 1: PMID 21097709
- FHL (AT5G02200), far-red-elongated hypocotyl1-like protein: PMID 21097709

Regulon: HY5 regulon
Regulator gene: AT5G11260, Basic-leucine zipper (bZIP) transcription factor family protein
